UMP biosynthesis via de novo pathway in Aeromonas salmonicida (strain A449)

Class: Pyrimidine metabolism

Sub-pathway: (S)-dihydroorotate from bicarbonate
Step 2 of 3: Aspartate carbamoyltransferase catalytic subunit, gene pyrB (ASA_0228), UniProt A4SHP8, EC 2.1.3.2
  carbamoyl phosphate + L-aspartate = N-carbamoyl-L-aspartate + phosphate + H(+) [RHEA:20013]
  Function: Catalyzes the condensation of carbamoyl phosphate and aspartate to form carbamoyl aspartate and inorganic phosphate, the committed step in the de novo pyrimidine nucleotide biosynthesis pathway.
  Evidence for the pathway: by sequence model

Sub-pathway: orotate from (S)-dihydroorotate (quinone route)
Step 1 of 1: Dihydroorotate dehydrogenase (quinone), gene pyrD (ASA_1993), UniProt A4SME2, EC 1.3.5.2
  (S)-dihydroorotate + a quinone = orotate + a quinol [RHEA:30187]
  Cofactors: FMN
  Location: Cell membrane; Peripheral membrane protein
  Function: Catalyzes the conversion of dihydroorotate to orotate with quinone as electron acceptor.
  Evidence for the pathway: by sequence model

Sub-pathway: UMP from orotate
Step 1 of 2: Orotate phosphoribosyltransferase, gene pyrE (ASA_0102), UniProt A4SHC9, EC 2.4.2.10
  orotidine 5'-phosphate + diphosphate = orotate + 5-phospho-alpha-D-ribose 1-diphosphate [RHEA:10380]
  Cofactors: Mg(2+)
  Evidence for the pathway: by sequence model
